5,10-methylenetetrahydrofolate:NADP+ oxidoreductase
KEGG reaction R01220

## Equation
5,10-Methylenetetrahydrofolate + NADP+ <=> 5,10-Methenyltetrahydrofolate + NADPH

## Compounds
* NADPH (C00005, C21H30N7O17P3)
* NADP+ (C00006, C21H29N7O17P3)
* 5,10-Methylenetetrahydrofolate (C00143, C20H23N7O6)
* 5,10-Methenyltetrahydrofolate (C00445, C20H22N7O6)

## Substrate-product pairs
* NADPH / NADP+ (RC00001)
* 5,10-Methylenetetrahydrofolate / 5,10-Methenyltetrahydrofolate (RC00202)

## Pathways
* One carbon pool by folate (map00670)
* Other carbon fixation pathways (map00720)
* Metabolic pathways (map01100)
* Microbial metabolism in diverse environments (map01120)
* Carbon metabolism (map01200)
* Biosynthesis of cofactors (map01240)

## Modules
* C1-unit interconversion, prokaryotes (M00140)
* C1-unit interconversion, eukaryotes (M00141)
* Reductive acetyl-CoA pathway (Wood-Ljungdahl pathway) (M00377)

## Enzymes
* methylenetetrahydrofolate dehydrogenase (NADP+) (EC 1.5.1.5)

## Orthologs
* methylenetetrahydrofolate dehydrogenase (NADP+) / methenyltetrahydrofolate cyclohydrolase / formyltetrahydrofolate synthetase (MTHFD, K00288): human MTHFD1; budding yeast MIS1, ADE3
* methylenetetrahydrofolate/methylenetetrahydromethanopterin dehydrogenase (NADP+) (mtdA, K00300)
* methylenetetrahydrofolate dehydrogenase (NADP+) / methenyltetrahydrofolate cyclohydrolase (folD, K01491): Arabidopsis AT2G38660, AT3G12290, AT4G00600, EMB3127; E. coli folD

## Cross-references
* RHEA: 22815
